Organism: Homo sapiens
Location: Cell membrane; Lipid-anchor; Cytoplasmic side (Potential)
General function: Involved in signal transducer activity
Specific function: Guanine nucleotide-binding proteins (G proteins) are involved as a modulator or transducer in various transmembrane signaling systems. The beta and gamma chains are required for the GTPase activity, for replacement of GDP by GTP, and for G protein- effector interaction
Domains: G-gamma (PF00631)

Associated metabolites
Guanosine triphosphate; Guanosine diphosphate; Guanosine monophosphate

Gene Ontology
Component: cell part; membrane part; extrinsic to membrane; extrinsic to plasma membrane; heterotrimeric g-protein complex
Function: molecular transducer activity; signal transducer activity
Process: signaling; signaling pathway; cell surface receptor linked signaling pathway; g-protein coupled receptor protein signaling pathway

References
PMID 14702039, PMID 15489334, PMID 10819326

Protein: Guanine nucleotide-binding protein G(I)/G(S)/G(O) subunit gamma-3 (gene GNG3, UniProt P63215, HMDBP08408, locus 11p11)